Relations of Homo sapiens ALB in Comparative Toxicogenomics Database, through Pathway Commons
Gene-to-gene relations here were derived automatically, often by joining two papers through a shared chemical. They need not mean that one gene acts on the other.

ALB catalyses a step that follows the step catalysed by SLC3A1 [PMID 18845132, 31400341].
ALB catalyses a step that precedes the step catalysed by ABCB1 [PMID 1825077, 22464980]; ABCC5 [PMID 16642209, 23978416]; AGT [PMID 1825077, 11549694, 12088862, 19371736, 20175999, 22100847 and 1 more]; CES1 [PMID 18983829, 19249324, 27016408]; CFTR [PMID 16642209, 23978416]; CYP2C19 [PMID 17618427]; CYP2C8 [PMID 17618427]; CYP2C9 [PMID 17618427, 21277363]; CYP2D6 [PMID 17618427, 21277363]; CYP3A4 [PMID 17618427, 21277363]; CYP3A5 [PMID 17618427, 21277363]; GPX1 [PMID 8428933, 11961005, 15184668]; GPX2 [PMID 8428933, 11961005]; GSTP1 [PMID 11961005, 15231573]; GSTZ1 [PMID 1846734, 11961005]; KCNJ5 [PMID 1825077, 22798349]; MPO [PMID 11961005, 34085520]; NPPA [PMID 1825077, 2434734, 2931268]; SOD1 [PMID 11961005, 19243126]; SOD2 [PMID 11961005, 15964507, 16619034, 17895890, 18930813, 19265433 and 4 more].
ALB changes the state of ACHE [PMID 34506764]; AGT [PMID 16027354, 26111765]; AKT1 [PMID 11961005, 30296409]; ALDH3B1 [PMID 16027354, 20699116]; AMY1A [PMID 11961005, 32714076]; APP [PMID 11961005, 22906069, 25211009]; AS3MT [PMID 11961005, 27721063]; ATM [PMID 11961005, 30296409]; ATP7A [PMID 11961005, 21242307]; ATP7B [PMID 11961005, 21242307]; BECN1 [PMID 11961005, 20525898]; BID [PMID 11961005, 15799720, 16157298, 16642209, 16647178, 17879260 and 2 more]; BRD4 [PMID 11961005, 24759736]; CASP3 [PMID 9989825, 10936186, 11961005, 12672908, 14505808, 14753751 and 39 more]; CASP7 [PMID 11961005, 34077701]; CASP9 [PMID 11961005, 12626342, 15876423, 20878536, 25005833, 25108166 and 3 more]; CAV1 [PMID 11961005, 21705337, 25512378]; CAVIN1 [PMID 11961005, 21705337]; CCL2 [PMID 11961005, 18303122, 19158351, 25421967, 26766292, 33491125]; CCL21 [PMID 11961005, 33491125]; CCL25 [PMID 11961005, 33491125]; CCL26 [PMID 11961005, 33491125]; CCL5 [PMID 11961005, 21963154]; CD44 [PMID 12402308, 16642209, 19047049]; CD59 [PMID 11961005, 12361925, 17045307].
ALB changes the state of CDH1 [PMID 11961005, 18791180]; CDH5 [PMID 11961005, 24211779]; CDKN1A [PMID 11961005, 29486183]; CEBPB [PMID 9378980, 11961005]; CHRM1 [PMID 9224827, 9495826, 10069518, 10101037, 10860942, 26902639 and 2 more]; CHRM2 [PMID 9224827, 10069518, 10101037, 26902639, 31362050]; CHRM3 [PMID 9224827, 9495826, 10069518, 10101037, 12435818, 26902639 and 1 more]; CHRM4 [PMID 9224827, 9495826, 10069518, 10101037, 16709648, 26902639 and 1 more]; CHRNA1 [PMID 16931985, 22461452, 26902639, 31362050]; CHRNA10 [PMID 18602458, 26902639, 31362050]; CHRNA2 [PMID 9454827, 26902639, 31362050]; CHRNA3 [PMID 7891159, 9454827, 15885267, 16931985, 26902639, 31362050 and 1 more]; CHRNA4 [PMID 9454827, 11517245, 12604691, 14645658, 15733544, 15885267 and 9 more]; CHRNA7 [PMID 12626641, 26902639, 31362050]; CHRNA9 [PMID 18602458, 26902639, 31362050]; CHRNB1 [PMID 16931985, 22461452, 26902639, 31362050]; CHRNB2 [PMID 7891159, 11517245, 12604691, 14645658, 15733544, 15885267 and 9 more]; CHRNB4 [PMID 7891159, 9454827, 16931985, 26902639, 31362050, 34628512]; CHRND [PMID 16931985, 22461452, 26902639, 31362050]; CHRNE [PMID 16931985, 22461452, 26902639, 31362050]; CHRNG [PMID 22461452, 26902639, 31362050]; CLU [PMID 11961005, 21242307]; CSF2 [PMID 9606035, 26902639, 31362050]; CTNNB1 [PMID 11961005, 24211779]; CXCL1 [PMID 11961005, 33491125].
ALB changes the state of CXCL5 [PMID 11961005, 33491125]; CXCL6 [PMID 11961005, 33491125]; CXCL8 [PMID 8969274, 11961005, 15337792, 19706323, 20302854, 20457211 and 3 more]; CYCS [PMID 11961005, 20525898]; DKK4 [PMID 11961005, 33491125]; EDN1 [PMID 11961005, 14623829, 20021702]; EIF4E [PMID 9545260, 11961005]; EIF4EBP1 [PMID 9545260, 11961005]; FGF2 [PMID 8849686, 11961005]; FGFR1 [PMID 8849686, 11961005]; FN1 [PMID 11961005, 15086456]; HCN4 [PMID 17618427, 32234357]; HMGB1 [PMID 11961005, 17513788]; HMMR [PMID 16642209, 16864594]; HMOX1 [PMID 11961005, 21552291]; HPRT1 [PMID 7508562, 11961005, 22539617]; HSPA1A [PMID 11961005, 17513788]; ICAM1 [PMID 11961005, 28214884]; IKBKG [PMID 11961005, 30296409]; IL10 [PMID 15640375, 16612254]; IL18 [PMID 11961005, 18951874]; IL1B [PMID 11961005, 29274434]; IL1R1 [PMID 11961005, 16354686]; IL22 [PMID 11961005, 33491125]; IL6 [PMID 9378980, 10022265, 11961005, 15640375, 16612254, 19457452 and 6 more].
ALB changes the state of IL6ST [PMID 11961005, 33491125]; ITIH1 [PMID 16642209]; KDM5A [PMID 17618427, 32234357]; KEAP1 [PMID 11961005, 25742418]; LHB [PMID 11961005, 33491125]; MAP2K7 [PMID 11961005, 28939911]; MAP3K5 [PMID 11961005, 28939911]; MAPK1 [PMID 16908450]; MAPK3 [PMID 16908450]; MDM2 [PMID 11961005, 21552291]; MIF [PMID 11961005, 33491125]; MMP2 [PMID 11961005, 15531749]; MMP9 [PMID 11961005, 15531749]; MTOR [PMID 11961005, 30296409]; MYD88 [PMID 11961005, 16354686]; NFE2L2 [PMID 11961005, 24866057, 29486183]; NFKB1 [PMID 9378980, 9973483, 10022265, 11961005]; NFKBIA [PMID 11961005, 21347231]; NOS3 [PMID 11961005, 19105596]; NOTCH1 [PMID 11961005, 17618427, 25108166, 32234357]; NR1I2 [PMID 21115097, 27016408, 31538121]; NR3C1 [PMID 1825077, 11861974, 15774500]; NR3C2 [PMID 1825077, 15362971, 15761029, 17105867, 22074142, 22798426 and 1 more]; PARP1 [PMID 11961005, 14505808, 15228596, 15876423, 18977016, 19557877 and 12 more]; PIK3C3 [PMID 11961005, 20525898].
ALB changes the state of PTK2 [PMID 11181820, 11329530, 11961005, 12177198, 12472888, 12642403 and 56 more]; RAF1 [PMID 16862215, 17618427]; RB1 [PMID 16862215, 17618427]; RELA [PMID 9378980, 9973483, 10022265, 11961005, 24759736]; SELE [PMID 11961005, 28214884]; SERPINE1 [PMID 11681624, 25421967]; SIRT1 [PMID 11961005, 25512378]; SOD1 [PMID 11961005, 15096637, 15620721, 31162603]; SP1 [PMID 11961005, 19105596]; SPP1 [PMID 11961005, 33491125]; SREBF2 [PMID 11961005, 18032389]; TGFB1 [PMID 19268487, 25421967]; TNF [PMID 7539275, 11726202, 11961005, 15640375, 16612254, 19926933 and 4 more]; TNFAIP6 [PMID 12401803, 16642209]; TNFRSF1A [PMID 11961005, 15550384, 33491125]; TNFSF13B [PMID 11961005, 33491125]; TP53 [PMID 11961005, 15242773, 16027354, 21552291, 30658077]; TRAF6 [PMID 11961005, 16354686]; TSG101 [PMID 1825077, 22798426]; VCAM1 [PMID 11961005, 28214884]; VDAC1 [PMID 11961005, 20937774, 28343033]; VDAC2 [PMID 11961005, 29229420]; VEGFA [PMID 11961005, 16642209, 19910455, 20067761]; XBP1 [PMID 11961005, 23885834].
ALB controls consumption of L-cysteine [PMID 31400341]; amodiaquine [PMID 17618427]; carbaryl [PMID 20211614, 27665777]; diaziquone [PMID 11961005]; diazoxon [PMID 20211614]; diquat [PMID 11961005]; dithionitrobenzoic acid [PMID 25451573]; gusperimus [PMID 18515409]; menadione [PMID 25421967]; methiocarb [PMID 27665777]; paraoxon [PMID 20211614]; paraquat [PMID 11961005]; phenacetin [PMID 17618427]; prostaglandin [PMID 20934417]; tanespimycin [PMID 18393300].
ALB controls expression of ABCB1 [PMID 35753429]; AGER; ATF3 [PMID 32530271]; CCL11 [PMID 30953400]; CCL2; CCL24 [PMID 30953400]; CCL5 [PMID 16908450]; CSF2 [PMID 16908450]; CXCL8 [PMID 14676436, 16908450]; HMOX1 [PMID 32530271, 33841860]; ICAM1; IL1B; IL6 [PMID 24161433, 33841860]; KRT14 [PMID 15478392]; KRT19 [PMID 15478392]; MUC5AC [PMID 30953400]; NFE2L2 [PMID 33841860]; NFKB1; RELA; SELE; TIMP1; TNF; VCAM1.
ALB controls production of acetylcholine [PMID 26902639, 31362050]; aconitine [PMID 17618427]; aldosterone [PMID 1825077]; furosemide [PMID 15640375]; hyaluronic acid [PMID 16642209]; hydrogen peroxide [PMID 11961005]; malonaldehyde [PMID 16027354]; superoxide [PMID 25421967].
ALB has its expression controlled by BMP4 [PMID 34480604]; EGF [PMID 34480604]; FGF1 [PMID 34480604]; FGF9 [PMID 34480604]; HGF [PMID 34480604]; IGF1; IL1B [PMID 20621171]; IL6 [PMID 20621171]; INHBA [PMID 34480604]; TGFB1 [PMID 35366062]; TNF [PMID 20621171]; WNT3A [PMID 34480604].
ALB has its state changed by ABCB1 [PMID 15112361, 15861398, 15884859, 16211657, 17378599, 23348005 and 2 more]; ABCC1 [PMID 12018890, 12485947, 12504668, 15498506, 15561710, 15845416 and 6 more]; ABCC11 [PMID 20718756, 27605418]; ABCC2 [PMID 15864128, 27605418]; ABCC4 [PMID 15814459, 16336266, 18364470, 21483698, 27605418]; ABCG2 [PMID 1864287, 3158274, 9283689, 11877335, 12958161, 14576842 and 27 more]; AGL [PMID 16313995, 24700805]; AHR [PMID 8738555, 16313995]; AKR1B1 [PMID 16211657, 17378599, 37257577]; AKR1C3 [PMID 21910479, 23246481]; AKR7A2 [PMID 21910479, 22001351, 23246481, 23791970]; ALAD [PMID 16341691, 19515364, 20510440, 23896426, 30025905, 30081045]; ALDH1A1 [PMID 16569428, 16608438, 17184834, 17217919, 27793605]; ALDH1A2 [PMID 10862743, 12547725, 16166285, 16368932, 16569428, 16608438 and 7 more]; ALDH1A3 [PMID 16207763, 16569428, 16608438, 16836633, 17184834, 17217919 and 4 more]; ALDH2 [PMID 23896426, 28212632]; ALOX5 [PMID 10698703, 23246481]; AOC3 [PMID 16081681, 23246481]; APP [PMID 12192006, 23246481, 24276282]; AQP10 [PMID 11934277, 12084581]; AQP9 [PMID 15336539, 16968895, 19100828, 23563754, 25863441, 25953102]; ARG2 [PMID 11934277, 17680661]; ARID5B [PMID 24712521, 27605418]; ATOX1 [PMID 11396981, 12434198, 14534351, 15359738, 17274600, 18393300 and 3 more]; ATP7A [PMID 11350187, 11396981, 12434198, 14534351, 14985339, 15359738 and 14 more].
ALB has its state changed by ATP7B [PMID 11396981, 12434198, 14534351, 15359738, 16336266, 16549536 and 9 more]; BACH1 [PMID 23896426, 36096218]; BCHE [PMID 8831264, 11334365, 22898212]; BGN [PMID 23791970, 35234341]; BMI1 [PMID 21445297, 23791970]; CA1 [PMID 17034863, 23720494, 23896426]; CAT [PMID 7491977, 9825118, 11297530, 11641398, 18930813, 19231354 and 7 more]; CES1 [PMID 8831264, 20097249]; CLDN3 [PMID 11396981, 12434198, 14534351, 15359738, 17274600, 18393300 and 3 more]; CLDN4 [PMID 11396981, 12434198, 14534351, 15359738, 17274600, 18393300 and 3 more]; COMT [PMID 11334365, 24141029]; CPOX [PMID 11248690, 16336266]; CSF2 [PMID 23246481, 37871686]; CSF3 [PMID 22940758, 25863441]; CTSB [PMID 17378599]; CXCL8 [PMID 16404478, 23791970, 28238931]; CYP17A1 [PMID 15288375, 26342215]; CYP1A1 [PMID 15288375, 15720144, 23246481, 23791970, 25061110, 26342215 and 1 more]; CYP1A2 [PMID 20934417, 23246481, 23791970, 25061110, 31102647, 33253783]; CYP1B1 [PMID 15720144, 15958554]; CYP26A1 [PMID 16569428, 16608438, 17184834, 17217919, 18059332]; CYP26B1 [PMID 16569428, 16608438, 17184834, 17217919, 29379198]; CYP2B6 [PMID 15525694, 17188226, 20709133, 22281205, 22521834, 23249762 and 1 more]; CYP2C19 [PMID 23791970, 30500380, 31102647, 32530271]; CYP2C8 [PMID 15915352, 28562019].
ALB has its state changed by CYP2C9 [PMID 10506189, 19596536, 20435530, 20934417, 20956006, 20974553 and 5 more]; CYP2D6 [PMID 8831264, 21402134, 23246481, 23791970, 25061110, 31102647]; CYP2E1 [PMID 8831264, 10511253, 10573527, 11334365, 15051535, 22366341 and 3 more]; CYP3A4 [PMID 8831264, 9353694, 12606595, 15525694, 15915352, 17188226 and 15 more]; CYP3A5 [PMID 8831264, 21402134, 23791970, 26302866]; CYP4A11 [PMID 23246481, 25061110]; CYP4Z1 [PMID 22841774, 25451573]; DCXR [PMID 23246481, 28595002]; DEK [PMID 16313995, 23791970, 28558019]; DHFR [PMID 17029005, 21310277]; DIO1 [PMID 16131326, 16935842, 17105838, 20039755, 21517007, 21565810 and 1 more]; DIO2 [PMID 20039755, 21517007, 23397585, 26004626]; DIO3 [PMID 20039755, 21517007, 23397585]; EGF [PMID 1502195, 17034863, 23896426]; EPO [PMID 22013135, 23791970]; ESR1 [PMID 16313995, 17274600, 23896426, 31520823, 31689473]; F2 [PMID 2125206, 17274600, 22519414]; FAM66C [PMID 16313995, 34418280]; FGF21 [PMID 15902306, 16313995]; FGF23 [PMID 25590278]; FOLR1 [PMID 17029005, 19732866]; G3BP1 [PMID 16313995, 35945655]; GCLC [PMID 11673643, 12504668, 16599007, 17274600, 17724089, 18556457 and 4 more]; GCLM [PMID 12975258, 17724089, 23791970, 23896426, 25728017, 32715377]; GH1 [PMID 17311540, 17324600, 20039755, 21517007].
ALB has its state changed by GPX1 [PMID 8824885, 23246481]; GSK3B [PMID 23791970, 25246272]; GSS [PMID 18487201, 23791970]; GSTA1 [PMID 16890185, 23791970]; GSTM1 [PMID 15895243, 21925487, 23791970, 25420021, 32734539]; GSTP1 [PMID 9353694, 24246759, 36442613]; GSTT1 [PMID 1638689, 10511253, 15895243, 15935803, 17366815, 23896426 and 3 more]; HCAR2 [PMID 16386710, 16569428, 16608438, 17184834, 17217919]; HCAR3 [PMID 16386710, 16569428, 16608438, 17184834, 17217919]; HECTD4 [PMID 23896426, 28212632]; HMOX1 [PMID 5561865, 15226216, 15602829, 16336266, 16462769, 16569428 and 13 more]; HNF1B [PMID 16313995, 32623698]; HSPA1A [PMID 16404478, 31730894]; HSPA1B [PMID 16513158, 17034863, 23896426]; HTN3 [PMID 18975018, 23246481]; IAPP [PMID 23246481, 23793354]; IFNA1 [PMID 16005709, 17034863, 23896426]; IFNA13 [PMID 16005709, 17034863, 23896426]; IFNG [PMID 17034863, 19306086, 23246481, 23896426, 24518246]; IGF1 [PMID 16313995, 22843358, 23246481, 29330302]; IL13 [PMID 23246481, 24518246]; IL1A [PMID 1502195, 9278552, 17034863, 23896426]; IL1B [PMID 1502195, 10802230, 17034863, 23246481, 23791970, 23896426]; IL6 [PMID 16513158, 17034863, 20471814, 21333594, 23896426]; INS [PMID 3511099, 7956951, 8725009, 8895337, 9589670, 11162573 and 24 more].
ALB has its state changed by KCND2 [PMID 16313995, 34418280]; KEAP1 [PMID 21972102, 23791970]; KL [PMID 17710231, 25590278]; KLF4 [PMID 21833590, 23791970]; LEP [PMID 10965932, 17034863, 23896426]; LPL [PMID 16313995, 20628023]; LRAT [PMID 17184834, 18316031]; MCOLN1 [PMID 17034863, 20864526, 23896426]; MIR182 [PMID 17034863, 22045813, 23896426]; MIR183 [PMID 17034863, 22045813, 23896426]; MIR23B [PMID 16313995, 34418280]; MIR96 [PMID 17034863, 22045813, 23896426]; MPO [PMID 1666626, 6254679, 8831264, 9826945, 10746935, 11489749 and 9 more]; MT1A [PMID 17274600, 22995156, 23896426]; MT2A [PMID 17274600, 20303360, 21328412, 22005883, 23896426]; MTHFR [PMID 11396981, 12434198, 14534351, 15359738, 16621645, 16690736 and 10 more]; MYC [PMID 12226097, 23791970]; MYL2 [PMID 23896426, 28212632]; NAT2 [PMID 16313995]; NBDY [PMID 17034863, 23720494, 23896426]; NFE2L2 [PMID 11287661, 18393300, 19608619, 20124447, 21843634, 22546375 and 6 more]; NGB [PMID 17034863, 19154338, 23896426]; NNMT [PMID 23791970, 31909875]; NOS1 [PMID 20348042]; NQO1 [PMID 9343371, 15044633, 18393300, 19608619, 21034357, 21156818 and 2 more].
ALB has its state changed by NR0B2 [PMID 16313995, 22062806]; NR1I2 [PMID 16313995, 24204015, 26616219]; NUPR1 [PMID 16313995, 16822955]; OGA; OTUB1 [PMID 23791970, 35234341]; PARK7 [PMID 18331584, 23791970]; PDGFRB [PMID 23791970, 29857117]; PKM [PMID 16313995, 22574221]; PNPLA6 [PMID 11334365, 20603202]; PON1 [PMID 8831264, 16175651, 20079818, 23791970]; PON2 [PMID 16185677, 16313995]; PON3 [PMID 20079818, 23791970]; POR [PMID 20561902, 21215309, 23246481, 25061110, 27558805, 29058724]; PPARA [PMID 16313995, 20404010]; PPARG [PMID 16313995, 16569428, 16608438, 17184834, 17217919, 32623698]; PPCDC [PMID 17034863, 23720494, 23896426]; PRDX1 [PMID 23246481]; PRKCD [PMID 23246481, 25523949]; PRNP [PMID 17112476, 23246481]; PSEN1 [PMID 17034863, 21239495, 23896426]; PTGDS [PMID 16386710, 16569428, 16608438, 17184834, 17217919]; PTGS1 [PMID 16386710, 16569428, 16608438, 17184834, 17217919]; PTMA [PMID 19442654, 23791970]; RBP1 [PMID 16150442, 17184834]; RBP4 [PMID 16313995, 31228551].
ALB has its state changed by RDH10 [PMID 16569428, 16608438, 16982809, 17184834, 17217919]; RDH12 [PMID 16269441, 17184834]; RETN [PMID 14671216, 16313995]; RFK [PMID 21308351, 23791970]; RNASEL [PMID 16313995, 24651439]; RPE65 [PMID 16026160, 16150724, 16828753, 17184834, 17217919, 17868371]; SCO1 [PMID 11396981, 12434198, 14534351, 15359738, 17274600, 18393300 and 3 more]; SCO2 [PMID 11396981, 12434198, 14534351, 15359738, 17274600, 18393300 and 4 more]; SDR16C5 [PMID 16569428, 16608438, 17184834, 17217919, 27793605]; SELENBP1 [PMID 11396981, 12434198, 14534351, 15359738, 17274600, 18393300 and 5 more]; SGK2 [PMID 16313995, 24204015]; SIRT6 [PMID 23246481, 36356655]; SLC11A2 [PMID 12388109, 17034863, 17274600, 19306086, 22562489, 23896426 and 2 more]; SLC19A1 [PMID 16750224, 16900951, 17029005, 17325736, 25078587, 27605418]; SLC22A1 [PMID 1864287, 3158274, 7586947, 8383921, 11912245, 15814459 and 20 more]; SLC22A11 [PMID 9353694, 12388633, 12807361, 16113999, 16852974, 19596536 and 2 more]; SLC22A12 [PMID 12807361, 16113999, 16852974, 20639259, 34450368]; SLC22A2 [PMID 15814459, 16336266, 19141712]; SLC22A3 [PMID 10966924, 12044178, 15353599, 15814459, 16336266, 19141712]; SLC22A4 [PMID 16211657, 17378599, 37453608]; SLC22A5 [PMID 16211657, 17378599, 37453608]; SLC22A6 [PMID 7229910, 9353694, 9470966, 9877224, 11451446, 12388633 and 7 more]; SLC22A7 [PMID 12065749, 15901346, 27605418]; SLC22A8 [PMID 1864287, 3158274, 7586947, 8383921, 11912245, 16098483 and 19 more]; SLC22A9 [PMID 9353694, 9470966, 12388633, 19596536].
ALB has its state changed by SLC29A4 [PMID 16211657, 17378599, 37453608]; SLC2A1 [PMID 16313995, 17064664, 21265952, 23615963, 25863441]; SLC30A1 [PMID 17034863, 18615482, 23896426]; SLC30A2 [PMID 17034863, 17065149, 17126599, 17349999, 19494234, 19496757 and 1 more]; SLC30A3 [PMID 17034863, 17349999, 23896426]; SLC30A5 [PMID 17034863, 17234632, 23896426]; SLC30A8 [PMID 16984975, 17034863, 23896426]; SLC31A1 [PMID 11396981, 12434198, 14534351, 15359738, 16773208, 17274600 and 5 more]; SLC31A2 [PMID 11396981, 12434198, 14534351, 15359738, 17274600, 18393300 and 3 more]; SLC39A1 [PMID 11301334, 12888280, 14525987, 15322118, 17034863, 17126599 and 2 more]; SLC39A14 [PMID 17274600, 23896426, 28904291]; SLC39A2 [PMID 18385089, 23791970]; SLC39A4 [PMID 12801924, 14709598, 15322118, 17034863, 17126599, 17202136 and 1 more]; SLC39A6 [PMID 12839489, 17034863, 17126599, 18272141, 23896426]; SLC39A8 [PMID 17034863, 17274600, 18390834, 22345571, 23896426, 26102734 and 1 more]; SLC45A4 [PMID 23246481, 29058724]; SLC46A1 [PMID 16336266, 17156779, 21879757, 27605418]; SLC47A1 [PMID 17274600, 23896426, 27871888]; SLC47A2 [PMID 17274600, 23896426, 27871888]; SLC4A7 [PMID 17687451, 23896426]; SLC5A1 [PMID 16313995, 23927891]; SLC7A11 [PMID 23791970, 35234341]; SLC8A1 [PMID 10329968, 23896426]; SLC9A1 [PMID 16211657, 17378599]; SLCO1A2 [PMID 15884859, 16702441, 23348005, 24947867, 27605418].
ALB has its state changed by SLCO1B1 [PMID 15884859, 16479312, 16534140, 19900495, 22022402, 23348005 and 4 more]; SLCO1B3 [PMID 15884859, 16534140, 19900495, 23348005, 24947867]; SLCO2A1 [PMID 15884859, 23348005, 24947867]; SLCO2B1 [PMID 15884859, 23348005, 24947867]; SLCO5A1 [PMID 15884859, 23348005, 24947867]; SMIM1 [PMID 11396981, 12434198, 14534351, 15359738, 17274600, 18393300 and 3 more]; SMOX [PMID 23707493, 32530271]; SNCA [PMID 23246481, 23791970, 27026137, 27424009]; SOD1 [PMID 8824885, 23246481]; SOD2 [PMID 10464329, 11297530, 11934277, 12538496, 15130278, 16162655 and 11 more]; STIM1 [PMID 23896426, 24953315]; STRA6 [PMID 17184834, 18316031]; SULT2A1 [PMID 19900495]; TBC1D1 [PMID 9470966, 12044178, 18931681, 25451573]; TF [PMID 1375080, 2308257, 8782865, 14507469, 18225897]; TGFB1 [PMID 11260395, 14732287, 23791970, 34769192, 35366062]; TNF [PMID 7532385, 7534305, 7956951, 9374527, 9535218, 10802230 and 15 more]; TP53 [PMID 12967322, 23791970]; TRPC1 [PMID 23896426, 24953315]; TRPM7 [PMID 17034863, 17274600, 23896426, 30770447, 32080757]; TRPV5 [PMID 17034863, 17274600, 23896426, 23968883]; TRPV6 [PMID 17034863, 17274600, 21146870, 23896426, 23968883]; TTPA [PMID 10896705, 15300460, 19566498, 23348005]; TYR [PMID 20685355, 23791970]; VDR [PMID 19515364, 20692022, 23433214, 23896426].
ALB has its state changed by VEGFA [PMID 23246481, 31162603]; VKORC1 [PMID 10506189, 19596536, 20934417, 20956006, 25499135, 25986145]; YWHAZ [PMID 16313995, 35945655].
ALB is affected by (E)-1,3-dichloropropene [PMID 2015207]; (R,R,R)-alpha-tocopherol [PMID 36372912]; (S)-colchicine [PMID 8574231]; 1,2-benzoquinone; 1,4-benzoquinone [PMID 36436547]; 1-chloro-2,4-dinitrobenzene [PMID 29267982]; 17beta-estradiol [PMID 20621171]; 18alpha-glycyrrhetinic acid; 2,2',4,5'-Tetrabromodiphenyl ether [PMID 29283575]; 2,3,7,8-tetrachlorodibenzodioxine [PMID 11272835, 16083274, 22902829, 23994337, 28213091, 28922406]; 2,4-D; 2,6-dihydroxybenzoic acid; 2-Methoxy-4-methylphenol; 2-fluorobenzoic acid; 2-propionyl-6-dimethylaminonaphthalene [PMID 12044178]; 3,3',5,5'-tetrabromobisphenol A [PMID 30098271]; 3,3',5-triiodo-L-thyronine; 3,4-dihydroxy-9,10-dioxo-9,10-dihydroanthracene-2-sulfonic acid; 3,5-dihydroxybenzoic acid; 3-fluorobenzoic acid; 4,4'-diisothiocyano-trans-stilbene-2,2'-disulfonic acid [PMID 16313995]; 4,4'-sulfonyldiphenol [PMID 31601247]; 4-Ethyl-2-methoxyphenol; 4-fluorobenzoic acid; 4-nitrophenol.
ALB is affected by 5,5-dimethyl-1-pyrroline N-oxide [PMID 20348042]; 5-azacytidine [PMID 27590069]; 5-butyl-1-cyclohexylbarbituric acid [PMID 15640375]; 5-fluorouracil [PMID 20180123]; 5-formyltetrahydrofolic acid [PMID 20180123]; 8-Br-cAMP [PMID 22079614]; 9-anthroic acid; ADP [PMID 17303692]; Aluminum; Arsenic Trioxide; Brevetoxin B; Bromocresolgreen [PMID 36436547]; CHIR 99021 [PMID 34480604]; Calphostin C [PMID 11961005]; Copper; DDT [PMID 22902829]; Eicosapentaenoic Acid [PMID 25451573]; Glucose [PMID 12196478, 12434198, 16313995, 36933777]; Glyphosate; Gold [PMID 36057382]; HEME [PMID 16336266]; L-ascorbic acid [PMID 34480604]; L-ascorbic acid 2-phosphate [PMID 34480604]; L-homocysteine thiolactone [PMID 33788065]; Muraglitazar [PMID 24534255].
ALB is affected by O-methyleugenol [PMID 32234424]; Paraoxon-methyl; PhIP; Phosphorus [PMID 17715259]; Pyridostigmine bromide; Resveratrol [PMID 23936610]; Rosiglitazone [PMID 24534255]; SB 203580 [PMID 16908450]; SO-thioperoxol; Tesaglitazar [PMID 24534255]; Thyroxine; Tolmetin glucuronide; Trolox [PMID 11322927]; Ursonic acid [PMID 36933777]; Vitamin D metabolite; Vitamin E [PMID 23348005]; XAV939 [PMID 34480604]; Zinc deficiency; abacavir [PMID 16336266]; acetohexamide; acetylsalicylic acid [PMID 1981713, 17303692, 25499135]; acid red 29; acrolein; alcohol [PMID 24025710]; alfacalcidol [PMID 15044820].
ALB is affected by all-trans-retinal; all-trans-retinoic acid [PMID 16608438]; all-trans-retinol; aminobenzoate; aminoguanidine [PMID 12196478, 36933777]; amiodarone [PMID 19774075, 36586010]; amsacrine; aniline; anthraflavic acid; aristolochic acid A [PMID 33212167]; arotinoid acid [PMID 34480604]; artenimol; atazanavir sulfate [PMID 33819548]; atrazine [PMID 24211529]; auranofin; azaspiracid [PMID 28939011]; bafilomycin A1 [PMID 16313995]; benzene [PMID 1638689, 10511253, 17366815, 36436547]; benzo[a]pyrene [PMID 27901495, 32234424]; benzo[a]pyrene diol epoxide I; bilirubin IXalpha; biphenyl-4-amine; bis(2-chloroethyl) sulfide [PMID 10458705, 18269788, 18269789, 18269793, 26449527, 33635393]; bis-4-nitrophenyl phosphate [PMID 27665777]; bisphenol A [PMID 30903817].
ALB is affected by butyric acid [PMID 25084468]; cadmium atom [PMID 22027495]; camptothecin; capsaicin [PMID 9537786, 18991268]; carbamazepine-10,11-epoxide; carbofuran; ceric oxide [PMID 23726862]; chenodeoxycholic acid [PMID 33819548]; chlordecone; chlorobenzoate; chlorogenic acid [PMID 11322927]; chloromethylisothiazolinone [PMID 29267982]; chrysazin; cinnamaldehyde [PMID 29267982]; cisplatin [PMID 20180123]; clofibrate [PMID 131008, 16470657]; clozapine; cobalt atom; cortisol [PMID 34480604]; cyclosporin A [PMID 20106945, 21163907, 25047351, 25562108, 27016408, 33819548]; cylindrospermopsin [PMID 30500929]; deoxycholic acid [PMID 33819548]; deoxynivalenol [PMID 19477247, 25445755, 28865950, 28935499]; dexamethasone [PMID 10380089, 14676436, 16908450]; diazepam.
ALB is affected by diazinon; diazoxon; dibenziodolium [PMID 11961005]; dichlorvos; diclofenac [PMID 19022234, 36442613]; diclofop-methyl; dicofol; dicoumarol; dicrotophos [PMID 28302478]; didanosine; diisopropyl fluorophosphate; dimethyl sulfoxide [PMID 14757319, 22105179, 35366062]; diphenylmethane-4,4'-diisocyanate; docosahexaenoic acid [PMID 25451573]; dorsomorphin [PMID 20580385]; doxorubicin [PMID 29385562, 29803840]; ecothiopate iodide; efavirenz; ellagic acid; emtricitabine; endosulfan [PMID 22902829]; entinostat [PMID 25084468, 27188386]; enzyme inhibitor [PMID 23301498]; ethylisopropylamiloride [PMID 16313995]; ethylmercuric chloride.
ALB is affected by etomidate [PMID 25421967]; exendin-4; fenofibrate [PMID 20580385]; fenoprofen [PMID 8946661]; flame retardant [PMID 29283575]; flucloxacillin; fluoride salt [PMID 29800643]; flurbiprofen; folic acid; fructosamine; fructose [PMID 36933777]; furosemide; gliclazide; glutathione; glyburide; glycerol [PMID 36372912]; glycidyl methacrylate [PMID 36641056]; glycochenodeoxycholic acid [PMID 33819548]; glycocholic acid [PMID 33819548]; glycodeoxycholic acid [PMID 33819548]; glycyrrhizinic acid; guaiacol; guanidine [PMID 12044178, 15353599]; gusperimus; halothane.
ALB is affected by hemin; heptachlor [PMID 22902829]; hexadecanoic acid [PMID 9470966, 25451573]; hydralazine [PMID 32530271]; hydrogen peroxide [PMID 11961005, 20044591, 23246481]; hydroquinone; hydroquinone O-beta-D-glucopyranoside; hydroxybenzoate; hypericin; ibrutinib; ibuprofen [PMID 9470966]; imipramine; irinotecan [PMID 18927307]; iron(III) citrate [PMID 24025710]; isoniazide; ivermectin [PMID 32959892]; ketoprofen; lamivudine; lead(0); lithocholic acid; losartan; m-toluic acid; malaoxon; mangiferin; mefenamic acid [PMID 8946661].
ALB is affected by menadione [PMID 20044591]; meprednisone; mercury dichloride; methapyrilene [PMID 28935588]; methimazole [PMID 29990518]; methotrexate [PMID 27605418]; methylglyoxal [PMID 20934417, 25451573]; methylmercury chloride; mycophenolic acid; naproxen; nefazodone [PMID 33819548]; nelfinavir; nevirapine; nickel atom; nitrobenzoate; nitrogen dioxide [PMID 27206323]; nitrogen mustard [PMID 18269793]; norelgestromin; o-cresol; o-toluic acid; obeticholic acid [PMID 27939613, 35267068]; octadecanoic acid [PMID 25451573, 31400341]; olanzapine [PMID 25821032]; oleic acid [PMID 23348005, 24534255, 25451573]; olmesartan [PMID 17587751].
ALB is affected by organometallic compound; organosulfinic acid; oridonin; ozone [PMID 26667333, 27206323]; p-cresol; p-toluic acid; panaxydol [PMID 19450571]; paracetamol [PMID 12883083, 18779383, 20804811, 21420995, 23288050, 23358195 and 12 more]; paraoxon; parathion; parathion-methyl; pendimethalin; pentanal [PMID 26079696]; perfluorooctanoic acid [PMID 16852974]; peroxynitrous acid [PMID 12196478]; phenol; phenthoate; phlorizin [PMID 16313995]; phorbol 13-acetate 12-myristate [PMID 24211529]; poly(ethylene glycol) [PMID 22558349]; prednisolone [PMID 3404815]; profenofos; progesterone [PMID 20621171]; propane-1,2-diol [PMID 36372912]; pyrrolidine dithiocarbamate [PMID 11961005].
ALB is affected by quartz [PMID 27917503]; quercetin [PMID 11322927, 23348005]; quinizarin; quinolone; retinyl acetate; rhodium atom; rigosertib; ritonavir; salicin; salicyl alcohol; salicylates [PMID 1981713]; salicyluric acid; saquinavir; sarin; sertraline; silibinin [PMID 23348005]; silicon dioxide [PMID 25895662, 27917503, 33428986]; sodium arsenite [PMID 19615344, 26674514, 28229933, 28589171, 37682722]; sodium aurothiosulfate; sodium cyanide [PMID 1981713]; sodium sulfite [PMID 20348042]; sorbinil [PMID 30682331]; stavudine; styrene [PMID 10511253, 15895243]; styrene oxide.
ALB is affected by sulfamethoxazole; sulfisoxazole [PMID 5561865, 21280114]; tanespimycin; tartrazine [PMID 33819548]; telmisartan [PMID 16671338]; testosterone [PMID 20621171]; tetrachloroethene [PMID 15895243]; tetradecanoic acid [PMID 25451573]; thimerosal; thioacetamide [PMID 27605418]; thiophanate-methyl; titanium dioxide [PMID 23726862]; tolbutamide; tolmetin; toluene [PMID 15895243]; toluene 2,4-diisocyanate; toluene 2,6-diisocyanate; trichostatin A [PMID 25084468]; troglitazone [PMID 25934330]; tyrphostin AG 1478 [PMID 16908450]; urea [PMID 11934277]; valproic acid [PMID 25084468, 29154799, 29501571, 35594946]; valsartan [PMID 17664856]; vanadyl sulfate [PMID 16330358]; vorinostat [PMID 25084468].
ALB is affected by warfarin [PMID 18937368]; wogonin [PMID 23246481]; xylene [PMID 15895243]; zalcitabine; zearalenone [PMID 28865950, 28935499]; zidovudine; zileuton; zinc oxide [PMID 23726862]; zinc protoporphyrin [PMID 21163135]; ziprasidone [PMID 31400341]; zoledronic acid [PMID 28871336]; zomepirac.
ALB is in a complex with CEBPA.